Reaction: H2O + D-Alanine-3-aminopentane amide <-> D-Alanine + 1,3-Diaminopentane (SABIO-RK)

Ochrobactrum anthropi: D-stereospecific aminopeptidase (EC 3.4.11.19).
  - H2O + D-Alanine-3-aminopentane amide => 1,3-Diaminopentane + D-Alanine; pH 8, 30 °C; Km(D-Alanine-3-aminopentane amide) 0.00227 M, concentration(D-Alanine-3-aminopentane amide) 0 to 0.1 M, Vmax 0.0048 katal g^-1